szl (ZFIN:ZDB-GENE-030530-1)
Organism: Danio rerio
Type: Gene Ontology causal activity model

Annotated activities:
- szl acts causally upstream of or within dorsal/ventral pattern formation [PMID 16890217]
- szl acts causally upstream of or within protein stabilization [PMID 16518392]
- szl acts causally upstream of or within developmental pigmentation [PMID 9007256]
- szl acts causally upstream of or within determination of dorsal identity [PMID 15525664]
- szl acts causally upstream of or within negative regulation of BMP signaling pathway [PMID 10491258]
- szl has protein binding; input tll1 [PMID 16518392]
- szl has protein binding; input bmp1a [PMID 16518392]